A KEGG ortholog group

Functional classification:
KEGG Orthology (KO) > Brite Hierarchies > Protein families: signaling and cellular processes > Transporters
Transporters > ABC transporters, prokaryotic type > Metallic cation, iron-siderophore and vitamin B12 transporters > Heme transporter

Name of this ortholog: heme sequestration protein
KEGG ortholog K25120
Symbol: shr

Cross-references:
COG: COG4886 COG5386
TC: 8.A.43.1.1

References:
Zhu H et al. The surface protein Shr of Streptococcus pyogenes binds heme and transfers it to the streptococcal heme-binding protein Shp. BMC Microbiol 8:15 (2008) doi:10.1186/1471-2180-8-15
